MNXR171202: alcohol dehydrogenase [NAD(P)+]

Reaction: NADH (MNXM10) + (6E)-8-oxogeranial (MNXM1790) + H(+) (MNXM1) = (6E)-8-hydroxygeranial (MNXM733498) + NAD(+) (MNXM8)
Mass and charge balanced.
EC numbers: 1.1.1.71 (alcohol dehydrogenase [NAD(P)(+)])

The same reaction in each source database:
- Rhea 58844: (6E)-8-hydroxygeranial + NAD(+) = (6E)-8-oxogeranial + NADH + H(+)
- ModelSEED rxn36317 (alcohol dehydrogenase [NAD(P)+]; ALCOHOL-DEHYDROGENASE-NADP+-RXN.c.metaexp.CPD-9977_CPD-9978_NAD_NADH; alcohol dehydrogenase [NAD(P)]; alcohol:NAD(P)+ oxidoreductase; aldehyde reductase (NADPH/NADH); retinal reductase): NAD + (6E)-8-Hydroxygeranial = NADH + H+ + 8-Oxogeranial
